# Dihydroorotase (gene PYRC, UniProt Q2NHZ6, HMDBP12481); also called DHOase

Organism: Methanosphaera stadtmanae DSM 3091
EC: 3.5.2.3
Specific function: Catalyzes the reversible cyclization of carbamoyl aspartate to dihydroorotate.
Domains: Amidohydro_1 (PF01979)

## Associated metabolites
Carbamoyl

## Pathways
Biosynthesis of cofactors (map01240); Pyrimidine metabolism (map00240); UMP biosynthesis via de novo pathway

## Gene Ontology
Biological process: 'de novo' UMP biosynthetic process
Molecular function: zinc ion binding; dihydroorotase activity

## References
PMID 16385054